Regulator: CTNNB1 (catenin beta 1)
Organism: Homo sapiens
Source: CollecTRI2 (part 3 of 4)
Regulator class: transcription cofactor
Content: signed links from curated resources and from text mining of abstracts (ExTRI2); counts in brackets are statements of an increase or a decrease

Activated targets, continued:
- RMST: ExTRI2 (2 up, 0 down); PMID 27048518
- RNF123: ExTRI2; PMID 29717119
- RNF146: ExTRI2; PMID 37524878
- RNF43: ExTRI2 (4 up, 2 down); PMID 24466159, 25825523, 29021137, 31286874, 31712448, 30017821, 25961913, 34637826 and 1 more
- ROR1: ExTRI2; PMID 35131873
- ROR2 (ROR family WNT receptor 2): ExTRI2; PMID 23547709, 25209439
- ROS1: ExTRI2; PMID 34503110
- RPL29: ExTRI2, TFactS (3 up, 0 down); PMID 17273793, 17157329, 16475173
- RSPO1: ExTRI2 (3 up, 0 down); PMID 22128028, 23095882, 30572097, 37475547, 26416247
- RSPO2: ExTRI2, TFactS (6 up, 0 down); PMID 19213727, 34941945, 36215026, 32352838, 28743298
- RTKN: ExTRI2; PMID 33602903
- RUNX1: ExTRI2 (5 up, 0 down); PMID 31370857, 26580584, 26333776, 35131873, 36661526, 36982956
- RUNX1T1: ExTRI2; PMID 26333776
- RUNX2: ExTRI2, TFactS, NTNU Curated, Pavlidis2021 (82 up, 5 down); PMID 16575901, 16043491, 24692107, 12551949, 34227467, 28370561, 37446127, 34870453 and 74 more
- RUNX3: ExTRI2; PMID 32651460, 38048186, 28795320
- S100A3: ExTRI2; PMID 24239508
- S100A4: ExTRI2, TFactS (15 up, 0 down); PMID 17101323, 20093727, 27331819, 35008201, 21403839, 29660231, 21795396, 29758552 and 8 more
- S100A6: ExTRI2, NTNU Curated (2 up, 0 down); PMID 22560296, 23817846
- S100B: ExTRI2; PMID 29215941
- S1PR2: ExTRI2; PMID 29963993
- SAA1: TFactS; PMID 12782598
- SACK1D: ExTRI2; PMID 33571515
- SACK1F: ExTRI2; PMID 38104106
- SALL4: ExTRI2; PMID 36877334, 19781444
- SAPCD2: ExTRI2 (2 up, 0 down); PMID 24608043
- SATB1: ExTRI2; PMID 30557545, 31564901, 34085359
- SATB2: ExTRI2; PMID 37654220
- SBSN: ExTRI2; PMID 26899563
- SCARB1: ExTRI2 (2 up, 0 down); PMID 35435123
- SCD: ExTRI2; PMID 36429010, 35485210
- SCGB2A2: TFactS; PMID 12782598
- SCNN1A: ExTRI2; PMID 31841392
- SELL: ExTRI2 (3 up, 0 down); PMID 25575058, 36484736
- SEMA3C: TFactS; PMID 12782598
- SERPINA1: ExTRI2, TFactS; PMID 12782598, 26609053
- SERPINA12: ExTRI2; PMID 36630996
- SERPINA3: ExTRI2, TFactS (3 up, 0 down); PMID 12782598, 37594700
- SERPINA5: TFactS; PMID 12782598
- SERPIND1: TFactS; PMID 15592430
- SERPINE1: ExTRI2 (16 up, 2 down); PMID 15674349, 26312156, 34483931, 20519507, 35950912, 21816937, 20061390, 20473943 and 9 more
- SETD1A: ExTRI2; PMID 34645486
- SETD7: ExTRI2; PMID 33914996
- SF1: ExTRI2; PMID 17211444, 17383426
- SFN: TFactS; PMID 12782598
- SFRP5: ExTRI2; PMID 25903395
- SFTPC: ExTRI2 (2 up, 0 down); PMID 30887098, 15186480
- SGK1: ExTRI2, TFactS (9 up, 1 down); PMID 12907606, 18487207, 25724365, 20110688, 19255508, 23620592, 27520449, 19548318 and 2 more
- SHH: ExTRI2, GOA (10 up, 5 down); PMID 17284610, 26164566, 20508033, 17519333, 19141668, 20610763, 28885585, 37250135 and 4 more
- SHMT2 (serine hydroxymethyltransferase 2): ExTRI2; PMID 33456583
- SHPRH: ExTRI2; PMID 27482107
- SHROOM3: ExTRI2; PMID 25437874
- SIM2: TFactS; PMID 15579438
- SIRT1 (sirtuin 1): ExTRI2 (3 up, 2 down); PMID 35297474, 32765756, 34303005, 29806307, 29512706
- SIX1: ExTRI2 (5 up, 0 down); PMID 32399910, 20503367, 30528456, 23460868, 11856745
- SIX2: ExTRI2; PMID 32555682
- SKP2: ExTRI2; PMID 19174556, 29343851, 36854722
- SLC16A1 (solute carrier family 16 member 1): ExTRI2 (13 up, 1 down); PMID 29351758, 26872974, 35773307, 31160540, 29079469, 29572723, 29069720, 28689265 and 3 more
- SLC17A6 (solute carrier family 17 member 6): ExTRI2 (2 up, 0 down); PMID 31785260
- SLC1A2: ExTRI2 (7 up, 1 down); PMID 32661611, 27612942, 36617748, 16964294, 32035419
- SLC1A5: ExTRI2, TFactS (2 up, 0 down); PMID 12782598, 34608265
- SLC22A2: ExTRI2 (3 up, 0 down); PMID 36166835
- SLC22A8: ExTRI2; PMID 22998451
- SLC25A18: ExTRI2; PMID 32509397
- SLC26A2: TFactS; PMID 12782598
- SLC2A1: ExTRI2 (16 up, 1 down); PMID 19129494, 31392276, 35357376, 33164260, 35133048, 28689265, 31160540, 29079469 and 10 more
- SLC2A14: TFactS; PMID 15592430
- SLC2A3: ExTRI2, TFactS; PMID 15592430, 28923827
- SLC31A1: ExTRI2; PMID 37358225
- SLC38A2: ExTRI2; PMID 34608265
- SLC5A5: ExTRI2 (3 up, 1 down); PMID 24645679, 27045654, 26902198
- SLC6A2: TFactS; PMID 12782598
- SLC6A20: ExTRI2; PMID 33428810
- SLC7A11: ExTRI2; PMID 37847411
- SLC7A5: ExTRI2; PMID 32715162, 31789450
- SLC7A7: ExTRI2; PMID 33262314
- SLC7A8: TFactS; PMID 15592430
- SLCO1B3: ExTRI2 (6 up, 2 down); PMID 27740898, 32064560, 28488786, 21615622, 22911100, 25418671, 24946283
- SLIT2: ExTRI2; PMID 26159615
- SLTM: ExTRI2 (4 up, 0 down); PMID 32112862, 19383367, 16953230, 12234972, 37410396, 29462209, 16211454
- SMAD1: ExTRI2; PMID 20559569
- SMAD4: ExTRI2 (2 up, 0 down); PMID 35636393, 35358479, 28160566, 34959833
- SMAD7: ExTRI2 (3 up, 1 down); PMID 16951165, 27188720, 30973065, 25371073
- SMC2: ExTRI2; PMID 23095742
- SMC3: ExTRI2, TFactS, Pavlidis2021 (6 up, 0 down); PMID 12651860
- SMO: ExTRI2 (7 up, 0 down); PMID 30186446, 28363830, 36638332, 28885585
- SMYD3: ExTRI2; PMID 29746925
- SNAI1: ExTRI2 (56 up, 7 down); PMID 26055352, 30298654, 26312156, 33291076, 31560827, 27008403, 35837811, 30770219 and 73 more
- SNAI2: ExTRI2, NTNU Curated (36 up, 5 down); PMID 20128911, 33239678, 24787708, 26841870, 33630219, 24662746, 25538040, 26967563 and 33 more
- SNHG20: ExTRI2; PMID 29101241
- SNX10: ExTRI2; PMID 31208298
- SOAT1: ExTRI2; PMID 34914638
- SOCS3: ExTRI2 (2 up, 0 down); PMID 31214662, 26391398
- SOD2: ExTRI2 (3 up, 1 down); PMID 27083052, 30610453, 23029137, 27411103, 22031168, 20542495
- SOX12: ExTRI2; PMID 32592199, 34168917
- SOX17 (SRY-box transcription factor 17): ExTRI2 (4 up, 2 down); PMID 34674740, 23824574, 30591003, 33665890, 27445154, 36344976, 31820855, 20040597 and 2 more
- SOX2: ExTRI2 (17 up, 5 down); PMID 22364277, 23712846, 37203394, 37147666, 33153498, 23924632, 29440304, 34288405 and 20 more
- SOX4 (SRY-box transcription factor 4): ExTRI2 (3 up, 0 down); PMID 29490000, 29977599, 21147764
- SOX9: ExTRI2 (25 up, 16 down); PMID 27151141, 27593694, 21747610, 26869074, 23812904, 17698607, 22128028, 15240568 and 35 more
- SP5: ExTRI2, TFactS (6 up, 1 down); PMID 17090534, 16273202, 18480165, 27411055, 21199802, 29786110
- SP6 (Sp6 transcription factor): ExTRI2; PMID 27066482
- SP7: ExTRI2 (19 up, 2 down); PMID 33981975, 34227467, 26496941, 28811640, 33107671, 37094411, 29630099, 23342170 and 13 more
- SP8: ExTRI2; PMID 17904116
- SPAG11B: TFactS; PMID 12782598
- SPDEF: ExTRI2; PMID 28390865
- SPHK1: ExTRI2; PMID 28302627
- SPN: TFactS; PMID 16132617
- SPOCD1: ExTRI2; PMID 37953105
- SPOCK1: ExTRI2; PMID 29461591
- SPP1: ExTRI2, TFactS, Pavlidis2021 (38 up, 2 down); PMID 19213727, 21772333, 12372345, 25468367, 26280346, 16204248, 31867100, 14990565 and 26 more
- SPRR1B: ExTRI2; PMID 18308950
- SPRY2 (sprouty RTK signaling antagonist 2): ExTRI2 (3 up, 0 down); PMID 23624922, 31820855, 16465403
- SRC: ExTRI2 (3 up, 0 down); PMID 33152447, 37331014
- SREBF2: ExTRI2; PMID 32985581, 37029299
- SRSF1: ExTRI2; PMID 28444861
- SRSF3: ExTRI2, TFactS (4 up, 1 down); PMID 18952824, 22623141, 19602482
- SRXN1: ExTRI2; PMID 28448437
- STARD7: ExTRI2, TRRUST, TFactS, Pavlidis2021 (13 up, 1 down); PMID 21622533, 17273793, 19679347, 17157329, 22898837, 30315445
- STAT3 (signal transducer and activator of transcription 3): ExTRI2, TFactS, Pavlidis2021 (18 up, 1 down); PMID 18602747, 22364277, 27819314, 25646597, 16330017, 20943078, 22108192, 20969832 and 8 more
- STAT5B: ExTRI2; PMID 35411230
- STC1: ExTRI2; PMID 32859993
- STK11 (serine/threonine kinase 11): ExTRI2; PMID 30566242
- STMN2: ExTRI2, TFactS (7 up, 0 down); PMID 17273793, 16712787, 36460804, 17157329
- STRA6: ExTRI2; PMID 11832495
- SUMO1 (small ubiquitin like modifier 1): ExTRI2; PMID 27230680, 32115503
- SYN2: ExTRI2; PMID 28842124
- TACR1: ExTRI2; PMID 31987731
- TACSTD2: ExTRI2; PMID 37271476, 36077674
- TAFA5 (TAFA chemokine like family member 5): ExTRI2; PMID 28993399
- TAGLN: ExTRI2, TFactS (4 up, 0 down); PMID 19344627, 23928863
- TBP: ExTRI2; PMID 27990353
- TBX1: ExTRI2 (4 up, 3 down); PMID 20215350, 28920943, 23016975, 20503367, 21365650, 37503095, 24324557, 31819479
- TBX3: ExTRI2, TFactS (6 up, 2 down); PMID 15592430, 17283120, 37878207, 33577921, 35867815, 17519333, 30201494, 20624445 and 4 more
- TBX4: ExTRI2; PMID 32855415
- TBX6 (T-box transcription factor 6): ExTRI2; PMID 24284205, 18045842
- TBXT: TFactS; PMID 15292219, 16139800, 14557550, 12032083, 18948405, 12234972, 15579438, 10953028 and 2 more
- TCF12: ExTRI2 (2 up, 0 down); PMID 36028199, 35750753
- TCF15 (transcription factor 15): ExTRI2; PMID 16100089
- TCF3: ExTRI2 (5 up, 1 down); PMID 27402532, 22573616, 27791078, 28346462, 11437409, 23444350, 29256825, 22475651
- TCF4: ExTRI2, TFactS (55 up, 4 down); PMID 11943708, 13679048, 15806138, 12086873, 12481159, 38027335, 23428420, 28879201 and 65 more
- TCF7: ExTRI2, TRRUST, TFactS (17 up, 2 down); PMID 17724465, 15473860, 10489374, 23068095, 29206307, 35183881, 23684501, 24401947 and 34 more
- TCF7L2: ExTRI2 (20 up, 9 down); PMID 20122174, 34489551, 33068125, 11504726, 28905149, 29394407, 32472764, 24913975 and 27 more
- TDO2: ExTRI2; PMID 35537038
- TERF2: ExTRI2 (3 up, 0 down); PMID 23429341
- TERT: ExTRI2, GOA (6 up, 0 down); PMID 26956036, 22723415, 22894902, 22854964, 30658864, 37862118, 20943078, 22877566 and 4 more
- TET1: ExTRI2; PMID 33358913
- TET2: ExTRI2; PMID 29331390
- TFAM: ExTRI2; PMID 34160895
- TFCP2L1: ExTRI2; PMID 26321140
- TFF1: ExTRI2; PMID 24212942
- TGFB1: ExTRI2 (16 up, 3 down); PMID 21189258, 20533544, 27112840, 29656209, 26894649, 27041581, 32596147, 30809265 and 15 more
- TGFB2: ExTRI2, TFactS (4 up, 0 down); PMID 15579438, 21436291, 17519332
- TGFB3: ExTRI2 (5 up, 1 down); PMID 21185284, 18799618, 37250135, 29227539
- TGFBR1: ExTRI2 (2 up, 0 down); PMID 33157202, 32702244, 26760502
- TGIF1 (TGFB induced factor homeobox 1): ExTRI2, IntAct; PMID 25873176, 26522669
- TGIF2: ExTRI2; PMID 35592894
- TGM1: ExTRI2; PMID 17916213
- THY1: ExTRI2 (4 up, 0 down); PMID 31696964, 33321216, 25061736, 31801708
- TIGAR: ExTRI2; PMID 29587485
- TJP1: ExTRI2, TFactS (7 up, 2 down); PMID 9990071, 31555129, 25550365, 38178152, 32671044, 32565130, 28418915, 37850829 and 3 more
- TLE1: ExTRI2, TFactS; PMID 12095419, 26722596
- TMEM119: ExTRI2; PMID 34334123
- TMEM9 (transmembrane protein 9): ExTRI2; PMID 30374053
- TMEM97 (transmembrane protein 97): ExTRI2 (2 up, 0 down); PMID 35907137
- TNC: ExTRI2 (5 up, 1 down); PMID 16091738, 28714032, 27364557, 26655831
- TNF: ExTRI2 (10 up, 7 down); PMID 24560772, 23785285, 36614291, 35456908, 31026457, 24286133, 37189739, 24036252 and 11 more
- TNFAIP3 (TNF alpha induced protein 3): ExTRI2; PMID 19958059
- TNFRSF10B: ExTRI2 (2 up, 0 down); PMID 24379239
- TNFRSF10C: ExTRI2; PMID 26717875
- TNFRSF10D: ExTRI2; PMID 26717875
- TNFRSF11B (TNF receptor superfamily member 11b): ExTRI2, TFactS, NTNU Curated (33 up, 2 down); PMID 18676739, 16326388, 30914947, 33302980, 19170762, 16831912, 35028034, 19702951 and 29 more
- TNFRSF19: ExTRI2 (2 up, 0 down); PMID 24623448, 22340501, 22509096, 29786110
- TNFRSF21: ExTRI2; PMID 22340501
- TNFSF10: ExTRI2; PMID 33802279
- TNFSF11: ExTRI2 (12 up, 3 down); PMID 24431282, 21165611, 23271279, 28617442, 30868488, 26825871, 19170762, 16294273 and 9 more
- TNIK (TRAF2 and NCK interacting kinase): ExTRI2; PMID 36287174, 34985886, 37318197, 28334814
- TNS4: ExTRI2; PMID 32567731
- TOB1: ExTRI2; PMID 30447686
- TOB2: TFactS; PMID 12782598
- TOX4 (TOX high mobility group box family member 4): ExTRI2; PMID 23149922
- TP53: ExTRI2 (19 up, 14 down); PMID 24819053, 10357817, 27499244, 32775153, 32765756, 27157990, 15064706, 22576689 and 26 more
- TP73: ExTRI2; PMID 11327702, 19018094
- TPH1: ExTRI2 (2 up, 0 down); PMID 36172162, 33062239
- TRAIP: ExTRI2; PMID 19958059
- TRAP1: ExTRI2; PMID 33065966
- TRIB2: ExTRI2 (3 up, 0 down); PMID 24089522, 33860836
- TRIB3: ExTRI2; PMID 30365932
- TRIM11 (tripartite motif containing 11): ExTRI2; PMID 31786079
- TRIM22: ExTRI2; PMID 28977927
- TRIM24: ExTRI2; PMID 28114950
- TRIM29 (tripartite motif containing 29): ExTRI2 (3 up, 0 down); PMID 28815294, 35845310, 25797263
- TRIM63: ExTRI2; PMID 29717119
- TRPC4: ExTRI2; PMID 19996314
- TRPC5: ExTRI2; PMID 28000878
- TRPC6: ExTRI2 (4 up, 0 down); PMID 31308697, 23294354
- TSC1: ExTRI2; PMID 37223020
- TSC22D1: TFactS; PMID 12782598
- TSPAN1: ExTRI2; PMID 32972302
- TSPAN8: ExTRI2, TFactS (4 up, 0 down); PMID 12782598, 30679790
- TTC9: TFactS; PMID 12782598
- TTF1: ExTRI2; PMID 30314701
- TTLL5 (tubulin tyrosine ligase like 5): ExTRI2, TFactS (2 up, 0 down); PMID 17273793, 17157329
- TTYH3: ExTRI2; PMID 34796468
- TWIST1: ExTRI2, TFactS (25 up, 4 down); PMID 12702582, 19297557, 34483931, 26677825, 23095887, 35861841, 29193729, 29085489 and 29 more
- TWIST2: ExTRI2 (3 up, 0 down); PMID 20980404, 16730693
- TXNRD2: ExTRI2; PMID 28711506
- TYR: ExTRI2 (8 up, 0 down); PMID 32416083, 30661431, 34923233, 26763443, 29509689, 19067970, 27918305, 33181138
- TYRP1: ExTRI2; PMID 33181138, 35641396, 19067970
- UAP1: ExTRI2 (2 up, 0 down); PMID 30762425
- UBA2: ExTRI2; PMID 33073888
- UBE2B: ExTRI2, TFactS (7 up, 0 down); PMID 17050667, 18339854, 22705350, 33181138, 21767405
- UBE2M: ExTRI2; PMID 35117925
- UBE2T: ExTRI2; PMID 37181827
- UBQLN4 (ubiquilin 4): ExTRI2; PMID 34930912
- UBTF (upstream binding transcription factor): ExTRI2; PMID 12748295
- UCHL1: ExTRI2 (2 up, 0 down); PMID 27571062, 28782835, 19536331
- UGCG (UDP-glucose ceramide glucosyltransferase): TFactS; PMID 12782598
- ULBP1: ExTRI2; PMID 33484773
- ULBP2: ExTRI2; PMID 33484773
- UNC119: ExTRI2 (2 up, 0 down); PMID 30610799, 31679307
- USP1: ExTRI2; PMID 30425057
- USP6: ExTRI2; PMID 34522027
- USP7: ExTRI2; PMID 25349215, 31519875
- VASP (vasodilator stimulated phosphoprotein): ExTRI2 (2 up, 0 down); PMID 31831834
- VCAN: ExTRI2, TFactS (11 up, 0 down); PMID 15579438, 12095419, 15668231, 22874762, 17728259, 30944246, 22252626, 23099107 and 3 more
- VDR: ExTRI2 (2 up, 0 down); PMID 16543149, 11470825, 35963983, 25445917, 31391414, 19184984
- VEGFA: ExTRI2, TFactS, Pavlidis2021 (106 up, 7 down); PMID 16288908, 12810642, 18952601, 22194599, 18407748, 23643801, 22859221, 21331989 and 107 more
- VEGFC: ExTRI2, TFactS (4 up, 1 down); PMID 12154096, 15662032, 24944688, 15796911, 17692806, 20363046
- VIM: ExTRI2, TRRUST, TFactS, NTNU Curated (33 up, 8 down); PMID 12750294, 22552774, 36198204, 24787708, 33181138, 30540162, 32855684, 37213150 and 38 more
- VSNL1: ExTRI2; PMID 37096864, 21289216
- VWA5A: ExTRI2; PMID 21554246
- VWCE: ExTRI2; PMID 16496348
- WASF2: ExTRI2 (2 up, 0 down); PMID 26716413
- WEE1: ExTRI2; PMID 17569795
- WIPF1: ExTRI2; PMID 32632098
- WLS (Wnt ligand secretion mediator): ExTRI2 (4 up, 0 down); PMID 19841259, 26156041, 27021406, 35131873
- WNT1: ExTRI2 (17 up, 2 down); PMID 26854061, 20532162, 33209423, 26707142, 31497195, 25529604, 36215026, 33262575 and 17 more
- WNT10A: ExTRI2; PMID 28762636, 27832641, 28677753
- WNT10B: ExTRI2 (8 up, 1 down); PMID 20041157, 16908522, 26053549, 21146546, 28586066, 36204273, 23272157, 35054838 and 3 more
- WNT11: ExTRI2, TFactS (8 up, 0 down); PMID 15592430, 17767158, 17519333, 20870744, 32147424, 33999334, 37509479, 29990836 and 2 more
- WNT16: ExTRI2; PMID 33999334
- WNT2: ExTRI2 (4 up, 0 down); PMID 28631286, 37298717, 28656880, 11712082, 26566235, 30404645, 29393404
- WNT2B (Wnt family member 2B): ExTRI2 (2 up, 0 down); PMID 34929706, 31933762
- WNT3: ExTRI2 (3 up, 0 down); PMID 37486965, 37209867, 30854682, 29510649, 32822074, 37509479, 34608506, 29361574
- WNT3A: ExTRI2 (21 up, 1 down); PMID 37648658, 35177206, 31043858, 32725957, 31497195, 36194983, 31694396, 26296359 and 20 more
- WNT4: ExTRI2 (12 up, 2 down); PMID 22253774, 24598167, 23095882, 31186661, 18281035, 7208978, 8090278, 31957842 and 9 more
- WNT5A: ExTRI2 (12 up, 3 down); PMID 24728340, 34099599, 33619796, 22100262, 23667667, 20676061, 23321667, 18958538 and 12 more
- WNT6: ExTRI2 (3 up, 0 down); PMID 22370641, 28762636, 30535429, 37509479
- WNT7A: ExTRI2 (5 up, 0 down); PMID 20470940, 34310937, 34325316, 12893825, 11070089, 29510649, 21805133, 37344564
- WNT7B: ExTRI2; PMID 22328140
- WNT9B: ExTRI2; PMID 25803581
- WSB2: ExTRI2; PMID 35117340
- XIAP: ExTRI2; PMID 22152317, 22873218
- XPNPEP3: ExTRI2; PMID 29383790
- YAP1: ExTRI2 (10 up, 7 down); PMID 22337891, 29505957, 27705928, 28796248, 28366633, 35124617, 37694833, 28368399 and 9 more
- YWHAB: ExTRI2; PMID 19958059
- YWHAG: ExTRI2; PMID 30635843
- YY1: ExTRI2; PMID 30563889
- ZBED3: ExTRI2; PMID 28431932
- ZBP1: ExTRI2 (4 up, 0 down); PMID 19461076, 18490442, 32195010
- ZEB1: ExTRI2, Pavlidis2021 (51 up, 4 down); PMID 22080605, 33239678, 30097457, 28543447, 25344754, 31570854, 32631394, 31827238 and 50 more
- ZEB2: ExTRI2 (5 up, 1 down); PMID 32862581, 23049906, 26981862, 28503069, 37006208, 32862055, 27289031, 23381389
- ZIC3: ExTRI2; PMID 33665890, 12963115
- ZKSCAN3: ExTRI2 (2 up, 0 down); PMID 36012568
- ZNF277: ExTRI2; PMID 35015732
- ZNF281: ExTRI2; PMID 35044082, 34056009
- ZNF503 (zinc finger protein 503): ExTRI2; PMID 32291340
- ZNRF3: ExTRI2 (2 up, 1 down); PMID 29786110, 25547151, 30816445, 29872083
- ZYX: TFactS; PMID 16132617

Repressed targets (462):
- AATF: TFactS; PMID 16959035
- ABCA1: ExTRI2; PMID 31662443
- ACE2: ExTRI2 (1 up, 1 down); PMID 38203386, 35115564
- ACOX1: ExTRI2; PMID 36878899
- ACTN4: ExTRI2 (1 up, 1 down); PMID 36251469, 29867145, 34061428
- ADAM2: TFactS; PMID 15979100
- ADIPOQ: ExTRI2 (2 up, 5 down); PMID 19840939, 15711576, 27592552, 23318137, 15308623, 32814067
- AFF3: ExTRI2, SIGNOR (3 up, 1 down); PMID 26214578, 31000732
- AFP: ExTRI2 (2 up, 2 down); PMID 22544812, 36551548, 20307648, 26515460, 28851352
- AGTR1: ExTRI2 (1 up, 1 down); PMID 23806715, 31318148
- AJAP1: ExTRI2 (1 up, 2 down); PMID 31171012, 31820855
- ALDH1A2: ExTRI2 (1 up, 3 down); PMID 32258025, 25210120
- ALDH3A1: ExTRI2 (1 up, 2 down); PMID 29854309, 24276407
- AMACR: ExTRI2 (3 up, 1 down); PMID 21457159, 28741117
- AMH: ExTRI2 (0 up, 2 down); PMID 22128028, 19794154, 29363789, 20805501
- ANXA1 (annexin A1): ExTRI2 (0 up, 2 down); PMID 26851642
- APC: ExTRI2 (5 up, 7 down); PMID 8521721, 35960375, 37331417, 16621792, 37779078, 37229318, 31364752, 30907037 and 15 more
- APC2: ExTRI2 (1 up, 3 down); PMID 31196256, 29887948, 25960217, 32266106, 30880222, 31367244
- APP: ExTRI2, TFactS (0 up, 4 down); PMID 15979100, 31801553, 20696212, 34650914, 24365184, 25384422
- AQP3: ExTRI2; PMID 18177851
- ARG1: ExTRI2 (1 up, 1 down); PMID 29059455, 34080032
- ARHGAP25: ExTRI2 (0 up, 2 down); PMID 31169325, 37326327
- ARHGDIA: ExTRI2; PMID 24710410
- ARID1B (AT-rich interaction domain 1B): ExTRI2; PMID 26340334
- ARID5A: ExTRI2; PMID 32548260
- ARRB1: ExTRI2 (1 up, 1 down); PMID 33152447, 32184622
- ARX: ExTRI2; PMID 34409981
- ASCL1: ExTRI2, Pavlidis2021 (3 up, 1 down); PMID 15031118, 35538066, 15708565
- AXIN1: ExTRI2 (8 up, 10 down); PMID 26268703, 35773307, 12569091, 30844369, 33209423, 9635911, 15082903, 37779078 and 24 more
- AXL: ExTRI2 (0 up, 4 down); PMID 34260264
- BACE1: ExTRI2, Pavlidis2021 (2 up, 6 down); PMID 25384422, 28711506, 35964187
- BACH1: ExTRI2; PMID 30279231
- BAG2: TFactS; PMID 16959035
- BAG3: TFactS; PMID 16959035
- BARHL2: ExTRI2; PMID 29341468
- BARX2: ExTRI2; PMID 35200157
- BAX: ExTRI2 (8 up, 9 down); PMID 22877649, 21184732, 19696224, 27573179, 24743739, 26994873, 29363722, 22622501 and 9 more
- BCAT1: ExTRI2; PMID 28416735
- BCL2L11: ExTRI2 (1 up, 4 down); PMID 23620592, 26962686, 36538258, 19548318, 19717519
- BECN1: ExTRI2 (0 up, 4 down); PMID 28656199, 19298526, 28105169
- BMP7: ExTRI2 (1 up, 2 down); PMID 26208822, 24632946, 36555684
- BNIP3: ExTRI2; PMID 31607209
- BOK: ExTRI2, TFactS (1 up, 1 down); PMID 12907606, 21184732
- CAMK2G: ExTRI2 (0 up, 2 down); PMID 27806760
- CASP1: ExTRI2; PMID 31063235
- CASP3: ExTRI2, TFactS (4 up, 6 down); PMID 12907606, 28188784, 22152317, 26122848, 27157990, 19706045, 20811694, 30927504 and 6 more
- CASP4: TFactS; PMID 15979100
- CASP7: TFactS; PMID 12907606
- CASP8 (caspase 8): ExTRI2 (0 up, 3 down); PMID 23264463
- CASP9: ExTRI2; PMID 31918279
- CAV1: ExTRI2 (1 up, 3 down); PMID 35750753, 35615065, 33383106, 26307673, 30630531, 28137846, 32033410, 35000526
- CBL: ExTRI2; PMID 30190130
- CBR1: ExTRI2 (0 up, 4 down); PMID 36316108, 27522468
- CBX7 (chromobox 7): ExTRI2; PMID 32201260
- CCL14: ExTRI2; PMID 33160990
- CCL19: ExTRI2; PMID 36189258
- CCL3: ExTRI2 (0 up, 3 down); PMID 31404031, 26776161, 32221289
- CCL4: ExTRI2 (0 up, 2 down); PMID 31078045, 36156012
- CCL7: ExTRI2, TFactS (0 up, 3 down); PMID 11118053
- CCNA2: ExTRI2 (2 up, 2 down); PMID 22701179, 30305648, 25755281, 19411833, 26176019, 27613831, 18807072
- CCNB1: ExTRI2 (1 up, 1 down); PMID 26223925, 22024040, 29059232
- CCNC: ExTRI2; PMID 22024040
- CCNL2: ExTRI2; PMID 38069323
- CD34: ExTRI2 (1 up, 2 down); PMID 15735743, 37691195, 30970537
- CD40: ExTRI2 (0 up, 2 down); PMID 29983864, 22580404
- CD40LG (CD40 ligand): ExTRI2; PMID 29983864
- CD82 (CD82 molecule): ExTRI2; PMID 16699503, 16260083, 30862962
- CD96: ExTRI2; PMID 32596147
- CDH1 (cadherin 1): ExTRI2 (37 up, 66 down); PMID 30097457, 21143191, 20086044, 22328534, 24787708, 26287173, 12878043, 25973312 and 132 more
- CDHR5 (cadherin related family member 5): ExTRI2 (0 up, 5 down); PMID 27310872, 34929577, 19785626, 22202456, 21315419
- CDK14 (cyclin dependent kinase 14): ExTRI2 (1 up, 1 down); PMID 32605563
- CDK2: ExTRI2 (2 up, 2 down); PMID 17173073, 27613831, 33917070, 22941493
- CDKN1A (cyclin dependent kinase inhibitor 1A): ExTRI2, TFactS (11 up, 21 down); PMID 14637149, 25663530, 27411103, 23547052, 37385754, 27129219, 24705889, 35358479 and 25 more
- CDKN1B: ExTRI2, TFactS (1 up, 4 down); PMID 14557550, 23620592, 23547052, 23029137, 27411103, 25053875, 27824126
- CDKN1C: ExTRI2, TFactS; PMID 14557550, 18652817
- CEACAM3: ExTRI2; PMID 30982469
- CEBPA: ExTRI2, TFactS (5 up, 21 down); PMID 10937998, 35231655, 20627088, 24530909, 17917885, 26469406, 15711576, 32673519 and 20 more
- CEBPB: ExTRI2; PMID 23251594
- CHST11: ExTRI2; PMID 27751852
- CITED1: ExTRI2; PMID 21362156
- CLDN12: ExTRI2 (0 up, 2 down); PMID 31006666
- CLDN3: ExTRI2 (1 up, 1 down); PMID 30659216, 27074920, 27559173, 33759374
- CLDN7: ExTRI2 (0 up, 2 down); PMID 25123931, 31804558
- COL2A1: ExTRI2 (1 up, 6 down); PMID 30280762, 19795391, 27012200, 23149278, 26105025, 22151902, 30071108
- COL4A2: ExTRI2; PMID 31285761
- CPQ: ExTRI2; PMID 27806330
- CPS1: ExTRI2; PMID 19268669
- CRIM1: ExTRI2 (0 up, 2 down); PMID 35090460
- CST3: ExTRI2; PMID 35936906
- CTNNA1: ExTRI2; PMID 28183999, 27231342
- CTNNB1: TFactS; PMID 16959035
- CTNNBIP1: ExTRI2 (2 up, 2 down); PMID 25681036, 28939743, 34636093, 25175916, 24514042
- CTSK: ExTRI2 (2 up, 1 down); PMID 34755658, 33065783
- CTTN: ExTRI2; PMID 36831511
- CX3CL1: ExTRI2; PMID 31471472, 27616703, 30848111
- CXCL3: ExTRI2; PMID 33802279
- CXCL6: ExTRI2, TFactS (1 up, 2 down); PMID 16132617, 33802279, 25512506, 36660634
- CXCR3: ExTRI2; PMID 32939327
- CXXC5: ExTRI2 (1 up, 4 down); PMID 26462610, 20220130, 25633194, 32801759
- CYCS: TFactS; PMID 12907606
- CYP26B1: ExTRI2 (0 up, 2 down); PMID 37010733, 26108792
- CYP27A1: ExTRI2 (2 up, 1 down); PMID 28239825, 21615622
- CYP2C8: ExTRI2 (1 up, 2 down); PMID 26582990, 25824487
- CYP3A4 (cytochrome P450 family 3 subfamily A member 4): ExTRI2 (1 up, 1 down); PMID 25824487
- CYP4A11: ExTRI2; PMID 25824487
- CYP7A1: ExTRI2 (2 up, 3 down); PMID 36868469, 27895309, 21615622
- DAB2: ExTRI2 (0 up, 3 down); PMID 35810495, 34364169
- DACT1: ExTRI2 (1 up, 1 down); PMID 31545578, 29786763, 35802196
- DAP3: TFactS; PMID 16959035
- DAPK2 (death associated protein kinase 2): ExTRI2, TFactS (0 up, 5 down); PMID 18957423
- DCTN6 (dynactin subunit 6): ExTRI2 (1 up, 1 down); PMID 29730655, 25277232, 27411103, 35748106, 23337059
- DDB2: ExTRI2; PMID 25805023
- DDIT3: ExTRI2 (2 up, 2 down); PMID 24330853, 28275987, 30060293, 37391086
- DGCR5: ExTRI2; PMID 31538334
- DICER1: ExTRI2 (1 up, 2 down); PMID 29490303, 28650464, 25383518, 19718708
- DKK1: ExTRI2, TFactS (29 up, 37 down); PMID 15592430, 15592505, 26459448, 29458569, 37169182, 17873379, 21436291, 28749252 and 83 more
- DKK2: ExTRI2 (1 up, 7 down); PMID 20004015, 32268570, 30053090, 26271413, 30990378, 28423523, 32075129, 37454937 and 2 more
- DKK3: ExTRI2 (1 up, 9 down); PMID 34593610, 26049140, 23667645, 3897784, 33566253, 26468775, 37510820, 35599254 and 9 more
- DKK4: ExTRI2, TFactS (4 up, 4 down); PMID 18408752, 19659606, 19059704, 17397822, 19035286, 24623448, 20043299, 21304988 and 5 more
- DLX2: ExTRI2; PMID 15708565
- DSP: ExTRI2, TFactS (1 up, 1 down); PMID 15979100, 33802279, 37625794
- DUX4: ExTRI2 (0 up, 3 down); PMID 23821646
- E2F3: ExTRI2; PMID 33060568
- E2F4: ExTRI2 (1 up, 3 down); PMID 17121828, 32108965
- EBF1: ExTRI2; PMID 16356858
- EFEMP1: ExTRI2; PMID 27015552
- EFNB1: ExTRI2; PMID 12408869
- EOMES: ExTRI2 (2 up, 2 down); PMID 32039194, 17553695, 17706960, 17916349, 32708917, 37942811, 29786110
- EPAS1: ExTRI2; PMID 26587830
- EPO: ExTRI2 (1 up, 1 down); PMID 33084574
- ERAS: ExTRI2; PMID 26269429
- EREG (epiregulin): ExTRI2 (1 up, 1 down); PMID 20610534
- EWSR1 (EWS RNA binding protein 1): ExTRI2; PMID 27364557
- EXT1: ExTRI2; PMID 31330188
- F11R: ExTRI2; PMID 21372850
- FABP4: ExTRI2 (0 up, 5 down); PMID 20627088, 32720112, 21798269, 23318137, 21070846, 36834799
- FADD: TFactS; PMID 16959035
- FAS: ExTRI2; PMID 12398896
- FASN: ExTRI2 (1 up, 2 down); PMID 23318137, 22485149, 37591442
- FBLN2: TFactS; PMID 16132617
- FBXW11: ExTRI2 (0 up, 3 down); PMID 11850814, 25601154
- FBXW7: ExTRI2 (0 up, 2 down); PMID 26602384
- FGF17: ExTRI2 (1 up, 1 down); PMID 26656997, 21070765
- FLYWCH1: ExTRI2; PMID 31167387
- FOXA2: ExTRI2, SIGNOR (4 up, 4 down); PMID 22945641, 16040629, 25934441, 26164566, 18991257, 29311643, 21151173
- FOXD3: ExTRI2 (0 up, 2 down); PMID 34878101, 28630002
- FOXO1: ExTRI2 (3 up, 4 down); PMID 23272157, 31076505, 25813403, 30590718, 30614794, 37306915, 35358479
- FOXP3: ExTRI2 (5 up, 2 down); PMID 27016139, 29180394, 27784989, 28152578
- FPGS: ExTRI2 (0 up, 3 down); PMID 32587478
- FRZB: ExTRI2 (1 up, 8 down); PMID 35589066, 37605285, 30076175, 37381608, 29042209, 28151034, 27996212
- FTO: ExTRI2 (0 up, 2 down); PMID 33966037
- FUT2 (fucosyltransferase 2 (H blood group)): ExTRI2 (0 up, 2 down); PMID 32203567
- FUT3: ExTRI2 (0 up, 2 down); PMID 32203567
- GATA3: ExTRI2 (5 up, 3 down); PMID 26657755, 26109067, 20126258, 19112489, 19648923, 26108805
- GBP2: ExTRI2; PMID 34921030
- GDE1 (glycerophosphodiester phosphodiesterase 1): ExTRI2; PMID 21761366
- GDF2: ExTRI2; PMID 36941809
- GJA4: TFactS; PMID 16132617
- GJA5: TFactS; PMID 16132617
- GOLM1: ExTRI2 (1 up, 1 down); PMID 34536514
- GPR17: ExTRI2; PMID 37783234
- GPRC5D: ExTRI2; PMID 12601349
- GREM2: ExTRI2, TFactS (4 up, 1 down); PMID 17222801, 16575872
- GRIN2A: ExTRI2; PMID 29449801
- GSK3B: ExTRI2 (15 up, 19 down); PMID 21661417, 27459115, 29687862, 20943078, 28671055, 34090445, 20018178, 35999213 and 54 more
